MNXR204984: reaction in the MetaNetX namespace

Reaction: beta-D-glucose + menaquinone-8 = menaquinol-8 + D-glucono-1,5-lactone
Mass and charge balanced.
Compounds:
- beta-D-glucose (MNXM1364060; chebi:15903), C6H12O6, charge 0, SMILES OC[C@H]1O[C@@H](O)[C@H](O)[C@@H](O)[C@@H]1O
- menaquinone-8 (MNXM1370054; chebi:44027), C51H72O2, charge 0, SMILES CC(C)=CCC/C(C)=C/CC/C(C)=C/CC/C(C)=C/CC/C(C)=C/CC/C(C)=C/CC/C(C)=C/CC/C(C)=C/CC1=C(C)C(=O)C2=C(C=CC=C2)C1=O
- menaquinol-8 (MNXM1368770; chebi:61684), C51H74O2, charge 0, SMILES CC(C)=CCC/C(C)=C/CC/C(C)=C/CC/C(C)=C/CC/C(C)=C/CC/C(C)=C/CC/C(C)=C/CC/C(C)=C/CC1=C(C)C(O)=C2C=CC=CC2=C1O
- D-glucono-1,5-lactone (MNXM1369177; chebi:16217), C6H10O6, charge 0, SMILES O=C1O[C@H](CO)[C@@H](O)[C@H](O)[C@H]1O

The same reaction in each source database:
- VMH GNOXmq: beta D-glucose + Menaquinone 8 => Menaquinol 8 + Gluconolactone
- VMH GNOXmqi: beta D-glucose + Menaquinone 8 => Menaquinol 8 + Gluconolactone
